EC 3.1.1.81: quorum-quenching N-acyl-homoserine lactonase (BRENDA) (part 2 of 7)

Liu, D.; Lepore, B.W.; Petsko, G.A.; Thomas, P.W.; Stone, E.M.; Fast, W.; Ringe, D. Three-dimensional structure of the quorum-quenching N-acyl homoserine lactone hydrolase from Bacillus thuringiensis (2005), Proc. Natl. Acad. Sci. USA, 102, 11882-11887.
Organisms: Bacillus thuringiensis serovar kurstaki
Protein: aiiA (P0CJ63) (serovar kurstaki, gene aiiA)
Reaction and mechanism: an N-acyl-L-homoserine lactone + H2O = an N-acyl-L-homoserine (active site structure and substrate binding, catalytic mechanism, overview)
Subunits: enzyme secondary structure analysis and oligomeric state, overview
Crystal structure: purified recombinant detagged enzyme, hanging drop vapour diffusion method, 10 mg/ml protein in 20% glycerol, 80 mM Tris-HCl, pH 8.5, 24% PEG 4000, and 160 mM MgCl2, in a ratio of 4:1 mixed with well solution, room temperature, 2 weeks, X-ray diffraction structure determination and analysis at 1.6 A resolution using single-wavelength anomalous dispersion phasing, modeling
Names used: AHL lactonase; quorum-quenching N-acyl homoserine lactone hydrolase

Kim, M.H.; Choi, W.C.; Kang, H.O.; Lee, J.S.; Kang, B.S.; Kim, K.J.; Derewenda, Z.S.; Oh, T.K.; Lee, C.H.; Lee, J.K. The molecular structure and catalytic mechanism of a quorum-quenching N-acyl-L-homoserine lactone hydrolase (2005), Proc. Natl. Acad. Sci. USA, 102, 17606-17611.
Organisms: Bacillus thuringiensis serovar kurstaki
Protein: aiiA (P0CJ63) (HD263, gene aiiA)
Reaction and mechanism: an N-acyl-L-homoserine lactone + H2O = an N-acyl-L-homoserine (substrate binding and catalytic mecanism, overview)
Substrates and products: N-hexanoyl-L-homoserine lactone + H2O -> N-hexanoyl-L-homoserine
Metals and ions: Zn2+ (the enzyme is a metallohydrolase and contains 2 Zn2+ ions per enzyme molecule involved in catalysis in a dinuclear zinc-binding center involving residues H104, H106, H169 for coordination of the first Zn2+, and H109, H235, and D108 for coordination of the second Zn2+, determination of metal content of wild-type and mutant enzymes, AiiA has a very high affinity for Zn2+, overview)
Inhibitors (-): TPEN (i.e. N,N,N',N'-tetrakis-(2-pyridylmethyl)-ethylene-diamine)
Variants: D108A (site-directed mutagenesis, the mutant enzyme shows a reduced Zn2+ content compared to the wild-type enzyme); D191A (site-directed mutagenesis, the mutant enzyme shows a reduced Zn2+ content compared to the wild-type enzyme); H109A (site-directed mutagenesis, the mutant enzyme shows a reduced Zn2+ content compared to the wild-type enzyme); H235A (site-directed mutagenesis, the mutant enzyme shows a reduced Zn2+ content compared to the wild-type enzyme)
Crystal structure: native and selenomethionine-labeled enzyme, free or in complex with L-homoserine lactone, X-ray diffraction structure determination and analysis at 1.7-2.0 A resolution, structure modeling
Cloning: expression of wild-type and mutant enzymes as His-tagged maltose binding protein-fusion proteins
Names used: AHL-lactonase; AiiA; quorum-quenching N-acyl homoserine lactone lactonase

Dong, Y.H.; Xu, J.L.; Li, X.Z.; Zhang, L.H. AiiA, an enzyme that inactivates the acylhomoserine lactone quorum-sensing signal and attenuates the virulence of Erwinia carotovora (2000), Proc. Natl. Acad. Sci. USA, 97, 3526-3531.
Organisms: Bacillus sp. (in: Bacteria), Bacillus sp. (in: Bacteria) 240B1
Protein: aiiA (Q9L8R8) (isolated from soil, gene aiiA) [Bacillus sp. (in: Bacteria), Bacillus sp. (in: Bacteria) 240B1]
Natural substrates and products: N-acyl-(S)-homoserine lactone + H2O -> N-acyl-(S)-homoserine (the enzyme AiiA inactivates the acylhomoserine lactone quorum-sensing signal and attenuates the virulence of Erwinia carotovora, acylhomoserine lactones are autoinducers of quorum-sensing signaling, mechanism) [Bacillus sp. (in: Bacteria), Bacillus sp. (in: Bacteria) 240B1]
Substrates and products: N-3-oxodecanoyl-L-homoserine lactone + H2O -> N-3-oxodecanoyl-L-homoserine [Bacillus sp. (in: Bacteria), Bacillus sp. (in: Bacteria) 240B1]; N-3-oxohexanoyl-L-homoserine lactone + H2O -> N-3-oxohexanoyl-L-homoserine [Bacillus sp. (in: Bacteria), Bacillus sp. (in: Bacteria) 240B1]; N-3-oxooctanoyl-L-homoserine lactone + H2O -> N-3-oxooctanoyl-L-homoserine [Bacillus sp. (in: Bacteria), Bacillus sp. (in: Bacteria) 240B1]
Metals and ions: Zn2+ (metallohydrolase containing the conserved HXHXDH zinc-binding motif required for full enzyme activity) [Bacillus sp. (in: Bacteria)]
Variants: D108E (site-directed mutagenesis, mutation of a zinc-binding motif residue, the mutant shows 90.8% of wild-type enzyme activity) [Bacillus sp. (in: Bacteria)]; D108S (site-directed mutagenesis, mutation of a zinc-binding motif residue, inactive mutant) [Bacillus sp. (in: Bacteria)]; D108S/H109S (site-directed mutagenesis, mutation of zinc-binding motif residues, inactive mutant) [Bacillus sp. (in: Bacteria)]; H104L/H106L/D108L (site-directed mutagenesis, mutation of zinc-binding motif residues, the mutant shows 61.4% of wild-type enzyme activity) [Bacillus sp. (in: Bacteria)]; H104L/H106L/D108L/H109L (site-directed mutagenesis, mutation of zinc-binding motif residues, the mutant shows 37.9% of wild-type enzyme activity) [Bacillus sp. (in: Bacteria)]; H104S (site-directed mutagenesis, mutation of a zinc-binding motif residue, the mutant is as active as the wild-type enzyme) [Bacillus sp. (in: Bacteria)]; H104S/H106S (site-directed mutagenesis, mutation of zinc-binding motif residues, the mutant shows 51.1% of wild-type enzyme activity) [Bacillus sp. (in: Bacteria)]; H104S/H106S/D108S/H109Sc (site-directed mutagenesis, mutation of zinc-binding motif residues, inactive mutant) [Bacillus sp. (in: Bacteria)]; H104S/H106S/H109S (site-directed mutagenesis, mutation of zinc-binding motif residues, inactive mutant) [Bacillus sp. (in: Bacteria)]; H106S (site-directed mutagenesis, mutation of a zinc-binding motif residue, the mutant shows 61.4% of wild-type enzyme activity) [Bacillus sp. (in: Bacteria)]; H109S (site-directed mutagenesis, mutation of a zinc-binding motif residue, inactive mutant) [Bacillus sp. (in: Bacteria)]
Cloning: gene aiiA, DNA and amino acid sequence determination and analysis, expression of GST-tagged AiiA in Escherichia coli strain DH5alpha, expression in Erwinia carotovora strain SCG1 leading to reduction of autoinducer release thereby cedreasing extracellular pectolytic enzyme activities, and attenuating pathogenicity on potato, eggplant, Chinese cabbage, carrot, celery, cauliflower, and tobacco [Bacillus sp. (in: Bacteria)]
Purification: recombinant GST-tagged AiiA from Escherichia coli strain DH5alpha [Bacillus sp. (in: Bacteria)]
Names used: AiiA [Bacillus sp. (in: Bacteria)]

Romero, M.; Diggle, S.P.; Heeb, S.; Camara, M.; Otero, A. Quorum quenching activity in Anabaena sp. PCC 7120: identification of AiiC, a novel AHL-acylase (2008), FEMS Microbiol. Lett., 280, 73-80.
Organisms: Anabaena sp.
Protein: Q8YQA9 (strain PCC 7120, gene all3924)
Substrates and products: substrate specificity, overview; N-(3-hydroxybutyryl)-L-homoserine lactone + H2O -> N-(3-hydroxybutyryl)-L-homoserine; N-(3-hydroxydodecanoyl)-L-homoserine lactone + H2O -> N-(3-hydroxydodecanoyl)-L-homoserine; N-(3-hydroxyhexanoyl)-L-homoserine lactone + H2O -> N-(3-hydroxyhexanoyl)-L-homoserine; N-(3-hydroxyoctanoyl)-L-homoserine lactone + H2O -> N-(3-hydroxyoctanoyl)-L-homoserine; N-(3-hydroxytetradecanoyl)-L-homoserine lactone + H2O -> N-(3-hydroxytetradecanoyl)-L-homoserine; N-(3-oxobutyryl)-L-homoserine lactone + H2O -> N-(3-oxobutyryl)-L-homoserine; N-(3-oxodecanoyl)-L-homoserine lactone + H2O -> N-(3-oxodecanoyl)-L-homoserine; N-(3-oxododecanoyl)-L-homoserine lactone + H2O -> N-(3-oxododecanoyl)-L-homoserine; N-(3-oxohexanoyl)-L-homoserine lactone + H2O -> N-(3-oxohexanoyl)-L-homoserine; N-(3-oxooctanoyl)-L-homoserine lactone + H2O -> N-(3-oxooctanoyl)-L-homoserine; N-(3-oxotetradecanoyl)-L-homoserine lactone + H2O -> N-(3-oxotetradecanoyl)-L-homoserine; N-butyryl-L-homoserine lactone + H2O -> N-butyryl-L-homoserine; N-decanoyl-L-homoserine lactone + H2O -> N-decanoyl-L-homoserine; N-dodecanoyl-L-homoserine lactone + H2O -> N-dodecanoyl-L-homoserine; N-hexanoyl-L-homoserine lactone + H2O -> N-hexanoyl-L-homoserine; N-octanoyl-L-homoserine lactone + H2O -> N-octanoyl-L-homoserine; N-tetradecanoyl-L-homoserine lactone + H2O -> N-tetradecanoyl-L-homoserine
Specific activity: substrate specificity, overview
pH optimum: 7 (assay at)
Temperature optimum: 30 °C (assay at)
Cloning: gene all3924, DNA and amino acid sequence determination and analysis, expression in Escherichia coli strain DH5alpha
Names used: AHL-acylase; AiiC; auto-inducer inhibitor from Cyanobacteria

Uroz, S.; Oger, P.M.; Chapelle, E.; Adeline, M.T.; Faure, D.; Dessaux, Y. A Rhodococcus qsdA-encoded enzyme defines a novel class of large-spectrum quorum-quenching lactonases (2008), Appl. Environ. Microbiol., 74, 1357-1366.
Organisms: Rhodococcus corynebacterioides, Rhodococcus corynebacterioides CBCT240, Rhodococcus rhodochrous, Rhodococcus rhodochrous CECT3042, Rhodococcus erythropolis
Protein: qsdA (Q5DQU3) (strains W2, SQ1, Mic1, MP50, and CBCT3008, gene qsdA coding for a PTE-like N-AHSL lactonase) [Rhodococcus erythropolis]
Natural substrates and products: QsdA inactivates N-acyl homoserine lactones with an acyl chain ranging from C6 to C14, with or without substitution at carbon 3. N-AHSL lactonase is unrelated to N-AHSL-degrading enzymes, i.e., the lactonase AiiA and the amidohydrolase AiiD, overview. Bacteria harboring the qsdA gene interfere very efficiently with quorum-sensing-regulated functions, overview [Rhodococcus erythropolis]
Substrates and products: N-(3-oxohexanoyl)-L-homoserine lactone + H2O <=> N-(3-oxohexanoyl)-L-homoserine (product identification by mass spectrometry) [Rhodococcus erythropolis]; N-hexanoyl-L-homoserine lactone + H2O <=> N-hexanoyl-L-homoserine (product identification by mass spectrometry) [Rhodococcus rhodochrous, Rhodococcus erythropolis, Rhodococcus corynebacterioides, Rhodococcus corynebacterioides CBCT240, Rhodococcus rhodochrous CECT3042]
Metals and ions: Zn2+ (zinc-dependent metalloprotein) [Rhodococcus rhodochrous, Rhodococcus erythropolis, Rhodococcus corynebacterioides]
Cloning: gene qsdA, cloning from strain W2, genetic library screening in Escherichia coli strain VCS257, DNA and amino acid sequence determination and analysis, sequence comparison, expression in Escherichia coli strain DH5alpha and in Pseudomonas fluorescens strain 1855-344. Expressed in the Agrobacterium tumefaciens conjugal transfer constitutive strain 15955trac, qsdAW2 prevents the accumulation in the medium of the N-acyl homoserine lactones normally produced by this strain, the qsdAW2 gene confers upon this strain the ability to degrade N-acyl homoserine lactones provided exogenously, overview [Rhodococcus erythropolis]; sequence comparison and phylogenetic analysis [Rhodococcus rhodochrous, Rhodococcus corynebacterioides]
Application: biotechnology (bacteria harboring the qsdA gene interfere very efficiently with quorum-sensing-regulated functions, demonstrating that qsdA is a valuable tool for developing quorum-quenching procedures) [Rhodococcus erythropolis]
Names used: QsdA is related to phosphotriesterases and constitutes the reference of a distinct class of N-AHSL degradation enzymes, QsdA belongs to the PTE family of zinc-dependent metalloproteins [Rhodococcus rhodochrous, Rhodococcus erythropolis, Rhodococcus corynebacterioides]; N-AHSL lactonase [Rhodococcus rhodochrous, Rhodococcus erythropolis, Rhodococcus corynebacterioides]; QsdA [Rhodococcus rhodochrous, Rhodococcus erythropolis, Rhodococcus corynebacterioides]; quorum-quenching lactonase [Rhodococcus rhodochrous, Rhodococcus erythropolis, Rhodococcus corynebacterioides]

Liu, D.; Momb, J.; Thomas, P.W.; Moulin, A.; Petsko, G.A.; Fast, W.; Ringe, D. Mechanism of the quorum-quenching lactonase (AiiA) from Bacillus thuringiensis. 1. Product-bound structures (2008), Biochemistry, 47, 7706-7714.
Organisms: Bacillus thuringiensis
Protein: aiiA (P0CJ63)
Reaction and mechanism: an N-acyl-L-homoserine lactone + H2O = an N-acyl-L-homoserine (catalytic mechanism of the quorum-quenching metalloenzyme, overview); an N-acyl-L-homoserine lactone + H2O = an N-acyl-L-homoserine (enzyme-substrate complex structure and detailed mechanism for the ring-opening hydrolysis of acyl homoserine lactone substrates as catalyzed by the AHL lactonase from Bacillus thuringiensis, overview)
Natural substrates and products: N-hexanoyl-L-homoserine lactone + H2O -> N-hexanoyl-L-homoserine
Substrates and products: the enzyme possesses a broad substrate-binding cavity, structure, overview; N-hexanoyl-L-homoserine lactone + H2O -> N-hexanoyl-L-homoserine (the structures of the lactonase bound with two different concentrations of the ring-opened product of N-hexanoyl-L-homoserine lactone exhibit different product configurations, overview); N-hexanoyl-L-homoserine thiolactone + H2O -> ? (structures of the lactonase bound with the ring-opened product of N-hexanoyl-L-homoserine thiolactone, overview)
Metals and ions: Zn2+ (the dinuclear zinc site is required for catalysis and stability, metal coordination, overview); Zn2+ (the dinuclear zinc site, zinc 1 is coordinated by residues His104, His106, and His169 along with a weaker bridging interaction to Asp191, while zinc 2 is coordinated by His109, His235, Asp108, and Asp191, overview)
KM: steady-state kinetics of wild-type and mutant enzymes, overview; 0.09 mM for N-hexanoyl-L-homoserine lactone (mutant D108N with Co2+); 0.6 mM for N-hexanoyl-L-homoserine thiolactone (mutant Y194F); 1.3 mM for N-hexanoyl-L-homoserine thiolactone (mutant D108N); 1.6 mM for N-hexanoyl-L-homoserine lactone (mutant D108N with Zn2+); 2 mM for N-hexanoyl-L-homoserine lactone (mutant Y194F with Co2+); 2.1 mM for N-hexanoyl-L-homoserine lactone (mutant Y194F with Zn2+)
kcat: 0.31 s-1 for N-hexanoyl-L-homoserine lactone (mutant Y194F with Zn2+); 1.11 s-1 for N-hexanoyl-L-homoserine thiolactone (mutant D108N); 1.4 s-1 for N-hexanoyl-L-homoserine lactone (mutant D108N with Zn2+); 3.5 s-1 for N-hexanoyl-L-homoserine lactone (mutant D108N with Co2+); 5.4 s-1 for N-hexanoyl-L-homoserine thiolactone (mutant Y194F); 16.6 s-1 for N-hexanoyl-L-homoserine lactone (mutant Y194F with Co2+)
Variants: A206W (site-directed mutagenesis, structure and catalytic mechanism compared to the wild-type, overview); D108N (site-directed mutagenesis, structure and catalytic mechanism compared to the wild-type, overview); G207D (site-directed mutagenesis, structure and catalytic mechanism compared to the wild-type, overview); G207W (site-directed mutagenesis, structure and catalytic mechanism compared to the wild-type, overview); Y194F (site-directed mutagenesis, structure and catalytic mechanism compared to the wild-type, overview)
Subunits: modeling of the substrate binding orientation using the hybrid quantum mechanical/molecular mechanical method for the wild-type enzyme and the Y194F mutant, overview; three-dimensional structures of three enzyme-product complexes, overview
Crystal structure: lactonase AiiA bound with two different concentrations of the ring-opened product of N-hexanoyl-L-homoserine lactone, and with the ring-opened product of the non-natural N-hexanoyl-L-homocysteine thiolactone, hanging drop method, 20 mg/mL protein in 20% glycerol, v/v, 80 mM Tris-HCl, 24% w/v PEG 4000, and 160 mM MgCl2, pH 8.5, X-ray diffraction structure determination and analysis at 0.95 and 1.4 A resolution and at 1.3 A resolution, respectively, modelling
Names used: AHL lactonase; AiiA; the enzyme is a member of the metallo-beta-lactamase enzyme superfamily; quorum-quenching lactonase

Zhao, C.; Zeng, H.; Yu, Z.; Sun, M. N-Acyl homoserine lactonase promotes prevention of Erwinia virulence with zwittermicin A-producing strain Bacillus cereus (2008), Biotechnol. Bioeng., 100, 599-603.
Organisms: Bacillus cereus
Variants: AHL-lactonase is produced by overexpression in a zwittermicin A, ZwA, producing strain Bacillus cereus, neither ZwA nor AHL-lactonase impact the yield of the other. Construction of transgenic plants using Agrobacterium tumefaciens strain WCF47 for transfection, the transgenic plants show enhanced pesticide-resistance by combining the two antibacterial agents, overview
Cloning: co-overexpression of the enzyme with zwittermicin A in Bacillus cereus
Application: agriculture (zwittermicin A, a hybrid polyketidepeptide antibiotic, and N-acyl -homoserine-lactonase, as quorum-quenching enzyme, have the potential to prevent the virulence of Erwinia carotovora, which is a major pathogen of soft rot)
Names used: AHL-lactonase; N-acyl-homoserine-lactonase; quorum-quenching enzyme

Riaz, K.; Elmerich, C.; Moreira, D.; Raffoux, A.; Dessaux, Y.; Faure, D. A metagenomic analysis of soil bacteria extends the diversity of quorum-quenching lactonases (2008), Environ. Microbiol., 10, 560-570.
Organisms: Bradyrhizobium sp.
Protein: gene qlcA
Natural substrates and products: N-(3-oxooctanoyl)-L-homoserine lactone + H2O -> N-(3-oxooctanoyl)-L-homoserine; N-decanoyl-L-homoserine lactone + H2O -> N-decanoyl-L-homoserine; N-octanoyl-L-homoserine lactone + H2O -> N-octanoyl-L-homoserine
Substrates and products: N-heptanoyl-L-homoserine lactone + H2O -> N-heptanoyl-L-homoserine; N-hexanoyl-L-homoserine lactone + H2O -> N-hexanoyl-L-homoserine
Metals and ions: Zn2+ (dependent on)
Cloning: gene qlcA, DNA and amino acid sequence determination and analysis, detailed phylogenetic analysis, overview. Subcloning and expression in Escherichia coli strains, functional expression in Pectobacterium carotovorum strain 6276 leading to efficient quenched quorum-sensing regulated pathogenic functions
Names used: QlcA peptide belongs to the family of zinc-dependent metallohydrolases and appears to be distantly related to other NAHL-lactonases discovered in Agrobacterium, Bacillus, Photorhabdus and Rhizobium; NAHL-lactonase; QlcA; quorum-quenching lactonase

Uroz, S.; Heinonsalo, J. Degradation of N-acyl homoserine lactone quorum sensing signal molecules by forest root-associated fungi (2008), FEMS Microbiol. Ecol., 65, 271-278.
Organisms: Agrobacterium tumefaciens, Chromobacterium violaceum, Chromobacterium violaceum CV026, Rhodococcus erythropolis, Rhodococcus erythropolis Myc1
Natural substrates and products: degradation of acyl homoserine lactone signal molecules [Chromobacterium violaceum, Rhodococcus erythropolis, Agrobacterium tumefaciens, Rhodococcus erythropolis Myc1, Chromobacterium violaceum CV026]; N-(3-oxohexanoyl)-L-homoserine lactone + H2O -> N-(3-oxohexanoyl)-L-homoserine [Chromobacterium violaceum, Rhodococcus erythropolis, Agrobacterium tumefaciens, Rhodococcus erythropolis Myc1, Chromobacterium violaceum CV026]; N-hexanoyl-L-homoserine lactone + H2O -> N-hexanoyl-L-homoserine [Chromobacterium violaceum, Rhodococcus erythropolis, Agrobacterium tumefaciens, Rhodococcus erythropolis Myc1, Chromobacterium violaceum CV026]
pH optimum: 6.5 (assay at) [Chromobacterium violaceum, Rhodococcus erythropolis, Agrobacterium tumefaciens]
Temperature optimum: 25 °C (assay at) [Chromobacterium violaceum, Rhodococcus erythropolis, Agrobacterium tumefaciens]
Application: analysis (the enzyme can serve as biosensor for detection of quorum-sensing inhibitors or activators, overview) [Chromobacterium violaceum, Rhodococcus erythropolis, Agrobacterium tumefaciens]

Liao, R.Z.; Yu, J.G.; Himo, F. Reaction mechanism of the dinuclear zinc enzyme N-acyl-L-homoserine lactone hydrolase: a quantum chemical study (2009), Inorg. Chem., 48, 1442-1448.
Organisms: Bacillus thuringiensis
Protein: aiiA (P0CJ63)
Reaction and mechanism: an N-acyl-L-homoserine lactone + H2O = an N-acyl-L-homoserine (reaction mechanism, and active site structure and function modeling, Asp108 residue, and not Tyr194, shuttles the proton during the reaction, overview)
Natural substrates and products: an N-acyl-L-homoserine lactone + H2O -> an N-acyl-L-homoserine
Substrates and products: substrate binding analysis by quantum mechanics/molecular mechanics (QM/MM) molecular dynamics simulations, overview; N-hexanoyl-L-homoserine lactone + H2O -> N-hexanoyl-L-homoserine
Metals and ions: Cd2+ (can substitute for Zn2+); Co2+ (can substitute for Zn2+); Mn2+ (can substitute for Zn2+); Zn2+ (a dinuclear zinc enzyme, the metal ions are bound to the active site. The zinc 2 ion is responsible for the electrostatic stabilization of the tetrahedral intermediate, while zinc 1 is responsible for the stabilization of the leaving group)
Inhibitors (-): L-homoserine lactone (enzyme binding structure, PDB ID 2BR6, overview)
Crystal structure: analysis of crystal structures of the enzyme with bound inhibitor N-homoserine lactone, and of the active site and substrate bound enzyme, modeling, overview
Names used: AHL lactonase; N-acyl-L-homoserine lactone hydrolase

Khan, S.R.; Farrand, S.K. The BlcC (AttM) lactonase of Agrobacterium tumefaciens does not quench the quorum-sensing system that regulates Ti plasmid conjugative transfer (2009), J. Bacteriol., 191, 1320-1329.
Organisms: Agrobacterium tumefaciens
Protein: strains A6 and C58, gene blcC
Natural substrates and products: BlcC does not degrade the acyl-L-homoserine lactone bound by TraR in the quorum quenching system, overview. BlcC does not significantly affect transfer of the Ti plasmid in planta
Substrates and products: BlcC does not degrade the acyl-L-homoserine lactone bound by TraR
Activators (+): BlcC is inducible by pathway intermediates but not by gamma-butyrolactone or entry into stationary phase. Induction of blc results in an 8 to 10fold decrease in levels of extracellular acyl-HSL but in only a twofold decrease in intracellular quormone levels, a measure of the amount of active intracellular TraR
Variants: induction or mutational derepression of blc as well as a null mutation in blcC have no significant effect on the induction of or continued transfer of pTiC58 from donors in any stage of growth, including stationary phase, overview
Cloning: gene blcC, genetic organization of the blc operon, expression in Escherichia coli strain M15 as His6-tagged enzyme, expression of BlcC results in greatly diminished levels ofaccumulation of the acyl-HSL signal in culture supernatants
Names used: AttM; BlcC

Park, S.; Park, S.; Ryu, C.; Park, S.; Lee, J. The role of AiiA, a quorum-quenching enzyme from Bacillus thuringiensis, on the rhizosphere competence (2008), J. Microbiol. Biotechnol., 18, 1518-1521.
Organisms: Bacillus thuringiensis
Function: physiological function (function in quorum quenching: AHL-lactonase effectively degrades the quorum sensing signal N-acylhomoserine lactone of plant pathogens and so attenuates virulence)
Variants: construction of an AiiA deficient-mutant to investigate the role of AHL-lactonase for Bacillus thuringiensis and for the protection of pepper roots from root rot
Names used: AHL-lactonase; AiiA

Wang, W.Z.; Morohoshi, T.; Ikenoya, M.; Someya, N.; Ikeda, T. AiiM, a novel class of N-acylhomoserine lactonase from the leaf-associated bacterium Microbacterium testaceum (2010), Appl. Environ. Microbiol., 76, 2524-2530.
Organisms: Microbacterium testaceum, Microbacterium testaceum StLB037
Protein: aiiM (C6L862) (isolated from the leaf surface of Solanum tuberosum, gene aiiM) [Microbacterium testaceum, Microbacterium testaceum StLB037]
Substrates and products: L-homoserine lactone + H2O -> L-homoserine (20% of the activity with N-decanoyl-L-homoserine lactone) [Microbacterium testaceum, Microbacterium testaceum StLB037]; poor activity with N-butyryl-L-homoserine lactone [Microbacterium testaceum, Microbacterium testaceum StLB037]; N-decanoyl-L-homoserine lactone + H2O -> N-decanoyl-L-homoserine (best substrate) [Microbacterium testaceum, Microbacterium testaceum StLB037]; N-dodecanoyl-L-homoserine lactone + H2O -> N-dodecanoyl-L-homoserine [Microbacterium testaceum, Microbacterium testaceum StLB037]; N-octanoyl-L-homoserine lactone + H2O -> N-octanoyl-L-homoserine [Microbacterium testaceum, Microbacterium testaceum StLB037]
Function: the AHL-degrading enzyme catalyzes the lactone ring opening of N-acyl-L-homoserine lactones by hydrolyzing the lactones [Microbacterium testaceum]
Source tissue: strain StLB037 grows at temperatures ranging from 10°C to 60°C, reaching its optimum temperature at 37°C [Microbacterium testaceum]
Variants: expression of Microbacterium testaceum AiiM in the plant pathogen Pectobacterium carotovorum subsp. carotovorum reduces the pectinase activity markedly and attenuated soft rot symptoms on Solanum tuberosum tuber slices [Microbacterium testaceum]
Subunits: x * 74000, recombinant MBP-fusion enzyme, SDS-PAGE [Microbacterium testaceum]
Molecular weight: 74000 Da (x * 74000, recombinant MBP-fusion enzyme, SDS-PAGE) [Microbacterium testaceum]
pH optimum: 8 [Microbacterium testaceum]
pH range: 4.2-8 (no activity below pH 4.2, maximal activity at pH 8.0) [Microbacterium testaceum]
Temperature optimum: 37 °C (assay at) [Microbacterium testaceum]
Temperature range: 15-80 °C (over 80% of maximal activity within the range of 20-60°C) [Microbacterium testaceum]
Cloning: gene aiiM, cloning from the genomic library, DNA and amino acid sequence determination and analysis, expression as a maltose binding protein-fusion protein in Escherichia coli strain DH5alpha [Microbacterium testaceum]
Names used: AHL lactonase [Microbacterium testaceum]; AiiM [Microbacterium testaceum]; the enzyme belongs to the alpha/beta hydrolase fold family [Microbacterium testaceum]

Augustine, N.; Kumar, P.; Thomas, S. Inhibition of Vibrio cholerae biofilm by AiiA enzyme produced from Bacillus spp. (2010), Arch. Microbiol., 192, 1019-1022.
Organisms: Bacillus sp. B10, Bacillus sp. B6
Protein: aiiA (D9IVB7) (gene aiiA) [Bacillus sp. B10]; aiiA (D9IVB6) (gene aiiA) [Bacillus sp. B6]
Function: physiological function (AHL lactonase, AiiA, a metallo-beta-lactamase, blocks quorum sensing in Gram-negative bacteria, e.g. Vibrio cholerae strain O110 (PL91), by hydrolyzing N-acyl-homoserine lactones, overview) [Bacillus sp. B6, Bacillus sp. B10]
Subunits: x * 28000, SDS-PAGE [Bacillus sp. B6, Bacillus sp. B10]
Molecular weight: 28000 Da (x * 28000, SDS-PAGE) [Bacillus sp. B6, Bacillus sp. B10]
Cloning: gene aiiA, DNA and amino acid sequence determination and analysis, expression iin Escherichia coli strain BL21(DE3) [Bacillus sp. B6, Bacillus sp. B10]
Names used: AHL lactonase [Bacillus sp. B6, Bacillus sp. B10]; AiiA [Bacillus sp. B6, Bacillus sp. B10]

Seo, M.J.; Lee, B.S.; Pyun, Y.R.; Park, H. Isolation and characterization of N-acylhomoserine lactonase from the Thermophilic bacterium, Geobacillus caldoxylosilyticus YS-8 (2011), Biosci. Biotechnol. Biochem., 75, 1789-1795.
Organisms: Parageobacillus caldoxylosilyticus, Parageobacillus caldoxylosilyticus YS-8
Natural substrates and products: the AHL-degrading enzyme catalyzes the lactone ring opening of N-3-oxohexanoyl-L-homoserine lactone and N-hexanoyl-L-homoserine lactone by hydrolyzing the lactones [Parageobacillus caldoxylosilyticus, Parageobacillus caldoxylosilyticus YS-8]; N-3-oxo-dodecanoyl-L-homoserine lactone + H2O -> N-3-oxo-dodecanoyl-L-homoserine [Parageobacillus caldoxylosilyticus]; N-3-oxo-hexanoyl-L-homoserine lactone + H2O -> N-3-oxo-hexanoyl-L-homoserine (lower activity) [Parageobacillus caldoxylosilyticus]; N-decanoyl-L-homoserine lactone + H2O -> N-decanoyl-L-homoserine [Parageobacillus caldoxylosilyticus, Parageobacillus caldoxylosilyticus YS-8]; N-hexanoyl-L-homoserine lactone + H2O -> N-hexanoyl-L-homoserine (lower activity) [Parageobacillus caldoxylosilyticus, Parageobacillus caldoxylosilyticus YS-8]; N-octanoyl-L-homoserine lactone + H2O -> N-octanoyl-L-homoserine (lower activity) [Parageobacillus caldoxylosilyticus, Parageobacillus caldoxylosilyticus YS-8]
Substrates and products: substrate specificity, overview [Parageobacillus caldoxylosilyticus, Parageobacillus caldoxylosilyticus YS-8]
Specific activity: 256 µmol/min/mg (purified enzyme, substrate N-3-oxo-dodecanoyl-L-homoserine lactone, pH 6.5, 50°C) [Parageobacillus caldoxylosilyticus]
Function: physiological function (the enzyme is involved in quorum sensing, a regulatory mechanism of cell-to-cell communication in response to environmental conditions) [Parageobacillus caldoxylosilyticus]
Subunits: x * 32000, SDS-PAGE [Parageobacillus caldoxylosilyticus]
Molecular weight: 32000 Da (x * 32000, SDS-PAGE) [Parageobacillus caldoxylosilyticus]
pH optimum: 7.5 [Parageobacillus caldoxylosilyticus]
pH range: 4.5-8 (activity range, profile, overview) [Parageobacillus caldoxylosilyticus]
Temperature optimum: 50 °C [Parageobacillus caldoxylosilyticus]
Temperature range: 30-80 °C (activity range, 30% of maximal activity at 80°C, profile, overview) [Parageobacillus caldoxylosilyticus]
Thermal stability: 40 °C (purified enzyme, 3 h, 100% of maximal activity remaining) [Parageobacillus caldoxylosilyticus]; 50 °C (purified enzyme, 3 h, 80% of maximal activity remaining) [Parageobacillus caldoxylosilyticus]; 60 °C (purified enzyme, 3 h, 50% of maximal activity remaining) [Parageobacillus caldoxylosilyticus]
Purification: native enzyme 201.5fold by ammonium sulfate fractionation, anion exchange and hydrophobic interaction chromatography, gel filtration, and another step of anion exchange chromatography [Parageobacillus caldoxylosilyticus]
Names used: AHL lactonase [Parageobacillus caldoxylosilyticus]; AHL-degrading enzyme [Parageobacillus caldoxylosilyticus]; N-acylhomoserine lactonase [Parageobacillus caldoxylosilyticus]

Chow, J.Y.; Xue, B.; Lee, K.H.; Tung, A.; Wu, L.; Robinson, R.C.; Yew, W.S. Directed evolution of a thermostable quorum-quenching lactonase from the amidohydrolase superfamily (2010), J. Biol. Chem., 285, 40911-40920.
Organisms: Geobacillus kaustophilus
Substrates and products: delta-nonalactone + H2O -> 5-hydroxynonanoate; delta-nonalactone + H2O -> 5-hydroxynonanoate (high activity); gamma-nonalactone + H2O -> 4-hydroxynonanoate; gamma-nonalactone + H2O -> 4-hydroxynonanoate (high activity); the wild-type enzyme does also show low hydrolysis activity with paraoxon, while its mutants do not; no activity towards N-butyryl-L-homoserine lactone, N-decanoyl-L-homoserine lactone, and N-(3-oxohexanoyl)-L-homoserine lactone; N-(3-oxododecanoyl)-L-homoserine lactone + H2O -> N-(3-oxododecanoyl)-L-homoserine; N-(3-oxohexanoyl)-L-homoserine lactone + H2O -> N-(3-oxohexanoyl)-L-homoserine; N-(3-oxooctanoyl)-L-homoserine lactone + H2O -> N-(3-oxooctanoyl)-L-homoserine; N-3-oxo-dodecanoyl-L-homoserine lactone + H2O -> N-3-oxo-dodecanoyl-L-homoserine; N-3-oxo-hexanoyl-L-homoserine lactone + H2O -> N-3-oxo-hexanoyl-L-homoserine; N-3-oxo-octanoyl-L-homoserine lactone + H2O -> N-3-oxo-octanoyl-L-homoserine; N-butyryl-L-homoserine lactone + H2O -> N-butyryl-L-homoserine; N-butyryl-L-homoserine lactone + H2O -> N-butyryl-L-homoserine (substrate of mutant E101N/R230I, not of the wild-type enzyme); N-butyryl-L-homoserine lactone + H2O -> N-butyryl-L-homoserine (substrate for mutant enzymes E101G/R230C and E101N/R230I); N-decanoyl-L-homoserine lactone + H2O -> N-decanoyl-L-homoserine; N-hexanoyl-DL-homoserine lactone + H2O -> N-hexanoyl-L-homoserine; N-hexanoyl-L-homoserine lactone + H2O -> N-hexanoyl-L-homoserine; N-octanoyl-DL-homoserine lactone + H2O -> N-octanoyl-L-homoserine; N-octanoyl-L-homoserine lactone + H2O -> N-octanoyl-L-homoserine; paraoxon + H2O -> diethylphosphate + 4-nitrophenol (low activity)
Metals and ions: Fe2+ (contains iron); Fe2+ (bound to wild-type as well as mutant enzymes); Zn2+ (bound to wild-type as well as mutant enzymes); Zn2+ (contains zinc, required for activity)
KM: 0.0024 mM for gamma-nonalactone (pH 8.3, 37°C, recombinant wild-type enzyme); 0.024 mM for gamma-nonalactone (wild type enzyme, in 2.5 mM Bicine buffer, pH 8.3, at 37°C); 0.035 mM for delta-nonalactone (pH 8.3, 37°C, recombinant wild-type enzyme); 0.035 mM for delta-nonalactone (wild type enzyme, in 2.5 mM Bicine buffer, pH 8.3, at 37°C); 0.095 mM for N-octanoyl-L-homoserine lactone (pH 8.3, 37°C, recombinant mutant E101G/R230C); 0.095 mM for N-octanoyl-L-homoserine lactone (mutant enzyme E101G/R230C, in 2.5 mM Bicine buffer, pH 8.3, at 37°C); 0.13 mM for N-decanoyl-L-homoserine lactone (pH 8.3, 37°C, recombinant mutant E101G/R230C); 0.13 mM for N-decanoyl-L-homoserine lactone (pH 8.3, 37°C, recombinant mutant E101N/R230I); 0.13 mM for N-decanoyl-L-homoserine lactone (mutant enzyme E101G/R230C, in 2.5 mM Bicine buffer, pH 8.3, at 37°C); 0.13 mM for N-decanoyl-L-homoserine lactone (mutant enzyme E101N/R230I, in 2.5 mM Bicine buffer, pH 8.3, at 37°C); 0.39 mM for N-octanoyl-L-homoserine lactone (pH 8.3, 37°C, recombinant mutant E101N/R230I); 0.39 mM for N-octanoyl-L-homoserine lactone (mutant enzyme E101N/R230I, in 2.5 mM Bicine buffer, pH 8.3, at 37°C); 0.46 mM for gamma-nonalactone (pH 8.3, 37°C, recombinant mutant E101N/R230I); 0.46 mM for gamma-nonalactone (mutant enzyme E101N/R230I, in 2.5 mM Bicine buffer, pH 8.3, at 37°C); 0.48 mM for N-3-oxo-dodecanoyl-L-homoserine lactone (pH 8.3, 37°C, recombinant mutant E101G/R230C); 0.48 mM for N-(3-oxododecanoyl)-L-homoserine lactone (mutant enzyme E101G/R230C, in 2.5 mM Bicine buffer, pH 8.3, at 37°C); 0.69 mM for paraoxon (wild type enzyme, in 2.5 mM Bicine buffer, pH 8.3, at 37°C); 0.74 mM for N-3-oxo-dodecanoyl-L-homoserine lactone (pH 8.3, 37°C, recombinant mutant E101N/R230I); 0.74 mM for N-(3-oxododecanoyl)-L-homoserine lactone (mutant enzyme E101N/R230I, in 2.5 mM Bicine buffer, pH 8.3, at 37°C); 1.1 mM for delta-nonalactone (pH 8.3, 37°C, recombinant mutant E101N/R230I); 1.1 mM for gamma-nonalactone (mutant enzyme E101G/R230C, in 2.5 mM Bicine buffer, pH 8.3, at 37°C); 1.1 mM for delta-nonalactone (mutant enzyme E101N/R230I, in 2.5 mM Bicine buffer, pH 8.3, at 37°C); 1.2 mM for N-octanoyl-L-homoserine lactone (pH 8.3, 37°C, recombinant wild-type enzyme); 1.2 mM for N-octanoyl-L-homoserine lactone (wild type enzyme, in 2.5 mM Bicine buffer, pH 8.3, at 37°C); 2.4 mM for N-hexanoyl-L-homoserine lactone (pH 8.3, 37°C, recombinant mutant E101G/R230C); 2.4 mM for N-hexanoyl-L-homoserine lactone (mutant enzyme E101G/R230C, in 2.5 mM Bicine buffer, pH 8.3, at 37°C); 2.6 mM for N-hexanoyl-L-homoserine lactone (pH 8.3, 37°C, recombinant wild-type enzyme); 2.6 mM for N-hexanoyl-L-homoserine lactone (wild type enzyme, in 2.5 mM Bicine buffer, pH 8.3, at 37°C); 2.9 mM for N-3-oxo-octanoyl-L-homoserine lactone (pH 8.3, 37°C, recombinant mutant E101N/R230I); 2.9 mM for N-(3-oxohexanoyl)-L-homoserine lactone (mutant enzyme E101N/R230, in 2.5 mM Bicine buffer, pH 8.3, at 37°C); 2.9 mM for N-(3-oxooctanoyl)-L-homoserine lactone (mutant enzyme E101N/R230I, in 2.5 mM Bicine buffer, pH 8.3, at 37°C); 3.7 mM for N-hexanoyl-L-homoserine lactone (pH 8.3, 37°C, recombinant mutant E101N/R230I); 3.7 mM for N-hexanoyl-L-homoserine lactone (mutant enzyme E101N/R230I, in 2.5 mM Bicine buffer, pH 8.3, at 37°C); 3.8 mM for N-3-oxo-octanoyl-L-homoserine lactone (pH 8.3, 37°C, recombinant mutant E101G/R230C); 3.8 mM for N-(3-oxooctanoyl)-L-homoserine lactone (mutant enzyme E101G/R230C, in 2.5 mM Bicine buffer, pH 8.3, at 37°C); 5.9 mM for N-3-oxo-octanoyl-L-homoserine lactone (pH 8.3, 37°C, recombinant wild-type enzyme); 5.9 mM for N-(3-oxooctanoyl)-L-homoserine lactone (wild type enzyme, in 2.5 mM Bicine buffer, pH 8.3, at 37°C); 9 mM for N-3-oxo-hexanoyl-L-homoserine lactone (pH 8.3, 37°C, recombinant mutant E101N/R230I); 9 mM for N-(3-oxooctanoyl)-L-homoserine lactone (mutant enzyme E101N/R230, in 2.5 mM Bicine buffer, pH 8.3, at 37°C); 9 mM for N-(3-oxohexanoyl)-L-homoserine lactone (mutant enzyme E101N/R230I, in 2.5 mM Bicine buffer, pH 8.3, at 37°C)
KM: 26 mM for N-3-oxo-hexanoyl-L-homoserine lactone (pH 8.3, 37°C, recombinant mutant E101G/R230C); 26 mM for N-(3-oxohexanoyl)-L-homoserine lactone (mutant enzyme E101G/R230C, in 2.5 mM Bicine buffer, pH 8.3, at 37°C)